Organism: Arabidopsis thaliana (Mouse-ear cress)

Sub-pathway: protoheme from protoporphyrin-IX
Step 1 of 1: Ferrochelatase-1, chloroplastic/mitochondrial, gene FC1 (At5g26030), UniProt P42043, EC 4.98.1.1
  heme b + 2 H(+) = protoporphyrin IX + Fe(2+) [RHEA:22584]
  Location: Plastid, chloroplast membrane; Peripheral membrane protein. Plastid, chloroplast thylakoid membrane; Peripheral membrane protein. Mitochondrion
  Function: Catalyzes the last step of heme biosynthesis by inserting ferrous iron into protoporphyrin IX to produce protoheme (PubMed:17416636, PubMed:24329537). Produces heme for photosynthetic cytochromes, but does not seem to be involved in stress responses (PubMed:24329537). May be involved in wound-induced supply of heme to defensive hemoproteins outside plastids (PubMed:17416636). Regulates the expression of photosynthesis-associated nuclear genes in undeveloped chloroplasts through production of heme (PubMed:21565502).
  Evidence for the pathway: curator inference
Step 1 of 1: Ferrochelatase-2, chloroplastic, gene FC2 (At2g30390), UniProt O04921, EC 4.98.1.1
  heme b + 2 H(+) = protoporphyrin IX + Fe(2+) [RHEA:22584]
  Location: Plastid, chloroplast membrane; Peripheral membrane protein. Plastid, chloroplast thylakoid membrane; Peripheral membrane protein
  Function: Catalyzes the last step of heme biosynthesis by inserting ferrous iron into protoporphyrin IX to produce protoheme. Produces heme for photosynthetic cytochromes, and for proteins involved in abiotic and biotic stress responses (PubMed:24329537). May play a role in the quality control of individual chloroplasts during photo-oxidative stress through regulation of heme biosynthesis (PubMed:26494759).
  Evidence for the pathway: curator inference

Pathway: protoheme biosynthesis (porphyrin-containing compound metabolism) in Arabidopsis thaliana (Mouse-ear cress).
